NF-kappa B complex subunits
Organism: Homo sapiens
Source: HGNC, mainclass

Members (5):
1. NFKB1, NFKB2, REL, RELA, RELB